L-isoleucine biosynthesis in Syntrophus aciditrophicus (strain SB)

Class: Amino-acid biosynthesis

Sub-pathway: L-isoleucine from 2-oxobutanoate
Step 3 of 4: Dihydroxy-acid dehydratase, gene ilvD (SYNAS_29760), UniProt Q2LXP6, EC 4.2.1.9
  (2R)-2,3-dihydroxy-3-methylbutanoate => 3-methyl-2-oxobutanoate + H2O [RHEA:24809]
  (2R,3R)-2,3-dihydroxy-3-methylpentanoate => (S)-3-methyl-2-oxopentanoate + H2O [RHEA:27694]
  Cofactors: [2Fe-2S] cluster, Mg(2+)
  Evidence for the pathway: by sequence model
